# homeobox protein SIX5
KEGG ortholog K19474
Symbol: SIX5

[Diseases]
- Branchio-oto-renal syndrome (H00453)

[Functional classification]
- KEGG Orthology (KO) > Brite Hierarchies > Protein families: genetic information processing > Transcription factors
- Transcription factors > Eukaryotic type > Helix-turn-helix > Homeo domain SINE

[Genes in model organisms]
- Homo sapiens (human): SIX5
- Mus musculus (house mouse): Six5
- Rattus norvegicus (rat): Six5
- Danio rerio (zebrafish): six5

[References]
- Harris SE et al. Functional analysis of the homeodomain protein SIX5. Nucleic Acids Res 28:1871-8 (2000) doi:10.1093/nar/28.9.1871
- Christensen KL et al. The six family of homeobox genes in development and cancer. Adv Cancer Res 101:93-126 (2008) doi:10.1016/S0065-230X(08)00405-3
